Reaction: 1,2-Diacyl-sn-glycerol(18:0/20:4(5Z,8Z,11Z,14Z)) + phosphate = 1-octadecanoyl-2-5,8,11,14-eicosatetraenoyl-sn-glycerol-3-phosphate + H2O
Not balanced or not checked.
Compounds:
- 1,2-Diacyl-sn-glycerol(18:0/20:4(5Z,8Z,11Z,14Z)) (MNXM1091538; biggM:12dgr180204n6)
- phosphate (MNXM9; chebi:43474), HO4P, charge -2, SMILES [H]OP(=O)([O-])[O-]
- 1-octadecanoyl-2-5,8,11,14-eicosatetraenoyl-sn-glycerol-3-phosphate (MNXM1093550; biggM:pa180204n6)
- H2O (WATER; mnx:WATER), H2O, charge 0, SMILES [H]O[H]

The same reaction in each source database:
- BiGG: Phosphate + 1,2-Diacyl-sn-glycerol(18:0/20:4(5Z,8Z,11Z,14Z)) = H2O H2O + 1-octadecanoyl-2-5,8,11,14-eicosatetraenoyl-sn-glycerol-3-phosphate

Names: Phosphatidate phosphatase(18:0/20:4(5Z,8Z,11Z,14Z))

Source identifiers: BiGG PAPA_STC_ARA_c
MetaNetX MNXR160298
